Chorismate biosynthesis in Psychromonas ingrahamii (strain DSM 17664 / CCUG 51855 / 37)

Class: Metabolic intermediate biosynthesis

Sub-pathway: chorismate from D-erythrose 4-phosphate and phosphoenolpyruvate
Step 2 of 7: 3-dehydroquinate synthase, gene aroB (Ping_0164), UniProt A1SRB7, EC 4.2.3.4
  7-phospho-2-dehydro-3-deoxy-D-arabino-heptonate = 3-dehydroquinate + phosphate [RHEA:21968]
  Cofactors: Co(2+), Zn(2+), NAD(+)
  Location: Cytoplasm
  Function: Catalyzes the conversion of 3-deoxy-D-arabino-heptulosonate 7-phosphate (DAHP) to dehydroquinate (DHQ).
  Evidence for the pathway: by sequence model
Step 3 of 7: 3-dehydroquinate dehydratase, gene aroQ (Ping_3121), UniProt A1SZA3, EC 4.2.1.10
  3-dehydroquinate = 3-dehydroshikimate + H2O [RHEA:21096]
  Evidence for the pathway: by sequence model
Step 4 of 7: Shikimate dehydrogenase (NADP(+)), gene aroE (Ping_0071), UniProt A1SR30, EC 1.1.1.25
  shikimate + NADP(+) = 3-dehydroshikimate + NADPH + H(+) [RHEA:17737]
  Evidence for the pathway: by sequence model
Step 5 of 7: Shikimate kinase, gene aroK (Ping_0163), UniProt A1SRB6, EC 2.7.1.71
  shikimate + ATP = 3-phosphoshikimate + ADP + H(+) [RHEA:13121]
  Cofactors: Mg(2+)
  Location: Cytoplasm
  Evidence for the pathway: by sequence model
Step 6 of 7: 3-phosphoshikimate 1-carboxyvinyltransferase, gene aroA (Ping_1117), UniProt A1STZ0, EC 2.5.1.19
  3-phosphoshikimate + phosphoenolpyruvate => 5-O-(1-carboxyvinyl)-3-phosphoshikimate + phosphate [RHEA:21256]
  Location: Cytoplasm
  Evidence for the pathway: by sequence model
Step 7 of 7: Chorismate synthase, gene aroC (Ping_1018), UniProt A1STP2, EC 4.2.3.5
  5-O-(1-carboxyvinyl)-3-phosphoshikimate = chorismate + phosphate [RHEA:21020]
  Cofactors: FMNH2
  Function: Catalyzes the anti-1,4-elimination of the C-3 phosphate and the C-6 proR hydrogen from 5-enolpyruvylshikimate-3-phosphate (EPSP) to yield chorismate, which is the branch point compound that serves as the starting substrate for the three terminal pathways of aromatic amino acid biosynthesis. This reaction introduces a second double bond into the aromatic ring system.
  Evidence for the pathway: by sequence model
